YML045W (SGD:S000004508)
Organism: Saccharomyces cerevisiae S288C
Type: Gene Ontology causal activity model

Annotated activities:
- YML045W has DNA-directed DNA polymerase activity [sequence similarity: PMID 9582191]
- YML045W has RNA binding [sequence similarity: PMID 9582191]
- YML045W has RNA nuclease activity [sequence similarity: PMID 9582191]
- YML045W has RNA-directed DNA polymerase activity [sequence similarity: PMID 9582191]
- YML045W acts in retrotransposition [sequence similarity: PMID 9582191]
- YML045W has peptidase activity [sequence similarity: PMID 9582191]
- YML045W has zinc ion binding [automatically integrated combinatorial: PMID 30358795]
Other statements:
- YML045W (located in nucleus) [direct assay: PMID 9448009]
- YML045W (located in retrotransposon nucleocapsid) [sequence similarity: PMID 9582191]